EC 2.1.1.67: thiopurine S-methyltransferase

Reaction catalysed:
- S-adenosyl-L-methionine + a thiopurine = S-adenosyl-L-homocysteine + a thiopurine S-methylether
Comments:
- Also acts, more slowly, on thiopyrimidines and aromatic thiols.
- Not identical with EC 2.1.1.9.
Class: Transferases (EC 2.-.-.-) > Transferring one-carbon groups (EC 2.1.-.-) > Methyltransferases (EC 2.1.1.-)
Rhea reactions: mercaptopurine + S-adenosyl-L-methionine = 6-methylthiopurine + S-adenosyl-L-homocysteine + H(+) (RHEA:12609); 6-thioguanine + S-adenosyl-L-methionine = 6-methylthioguanine + S-adenosyl-L-homocysteine + H(+) (RHEA:56580)

Swiss-Prot proteins (94 in 94 organisms):
- Acinetobacter baylyi (strain ATCC 33305 / BD413 / ADP1): tpm (Q6F8H8)
- Aliivibrio fischeri (strain ATCC 700601 / ES114) (Vibrio fischeri): tpm (Q5E4N9)
- Aliivibrio fischeri (strain MJ11) (Vibrio fischeri): tpm (B5FEQ9)
- Aliivibrio salmonicida (strain LFI1238) (Vibrio salmonicida (strain LFI1238)): tpm (B6ENK8)
- Azotobacter vinelandii (strain DJ / ATCC BAA-1303): tpm (C1DRL5)
- Bordetella avium (strain 197N): tpm (Q2KV81)
- Bordetella bronchiseptica (strain ATCC BAA-588 / NCTC 13252 / RB50) (Alcaligenes bronchisepticus): tpm (Q7WM36)
- Bordetella parapertussis (strain 12822 / ATCC BAA-587 / NCTC 13253): tpm (Q7W8H4)
- Bordetella pertussis (strain Tohama I / ATCC BAA-589 / NCTC 13251): tpm (Q7VZM5)
- Bordetella petrii (strain ATCC BAA-461 / DSM 12804 / CCUG 43448 / CIP 107267 / Se-1111R): tpm (A9I3K3)
- Bos taurus (Bovine): TPMT (Q17QQ2)
- Canis lupus familiaris (Dog) (Canis familiaris): TPMT (Q8HX86)
- Chlorocebus aethiops (Green monkey) (Cercopithecus aethiops): TPMT (Q3BCR4)
- Danio rerio (Zebrafish) (Brachydanio rerio): tpmt (Q504A5)
- Ectopseudomonas mendocina (strain ymp) (Pseudomonas mendocina): tpm (A4XVB5)
- Equus caballus (Horse): TPMT (Q3BCR6)
- Felis catus (Cat) (Felis silvestris catus): TPMT (Q6EIC1)
- Francisella tularensis subsp. novicida (strain ATCC 15482 / CCUG 33449 / U112): tpm (A0Q3W9)
- Francisella tularensis subsp. tularensis (strain FSC 198): tpm (Q14FX6)
- Francisella tularensis subsp. tularensis (strain SCHU S4 / Schu 4): tpm (Q5NEH3)
- Gluconobacter oxydans (strain 621H) (Gluconobacter suboxydans): tpm (Q5FT39)
- Gorilla gorilla gorilla (Western lowland gorilla): TPMT (Q3BCR3)
- Homo sapiens (Human): TPMT (P51580)
- Legionella pneumophila (strain Corby): tpm (A5II06)
- Legionella pneumophila (strain Lens): tpm (Q5WSX9)
- Legionella pneumophila (strain Paris): tpm (Q5X154)
- Legionella pneumophila subsp. pneumophila (strain Philadelphia 1 / ATCC 33152 / DSM 7513): tpm (Q5ZRP5)
- Lycaon pictus (African wild dog) (Cape hunting dog): TPMT (Q3BCR5)
- Lynx rufus (Bobcat) (Felis rufus): TPMT (Q3BCR9)
- Marinobacter nauticus (strain ATCC 700491 / DSM 11845 / VT8) (Marinobacter aquaeolei): tpm (A1U560)
- Methylococcus capsulatus (strain ATCC 33009 / NCIMB 11132 / Bath): tpm (Q60AQ2)
- Mus musculus (Mouse): Tpmt (O55060)
- Mus spretus (Western Mediterranean mouse) (Mus musculus spretus): Tpmt (Q9QX22)
- Nitrosomonas eutropha (strain DSM 101675 / C91 / Nm57): tpm (Q0ADU3)
- Nitrosospira multiformis (strain ATCC 25196 / NCIMB 11849 / C 71): tpm (Q2Y6S0)
- Oryctolagus cuniculus (Rabbit): TPMT (Q3BCQ8)
- Pan troglodytes (Chimpanzee): TPMT (Q3BCR8)
- Panthera leo (Lion): TPMT (Q3BCR0)
- Panthera pardus (Leopard) (Felis pardus): TPMT (Q3BCR1)
- Panthera tigris (Tiger): TPMT (Q3BCR2)
- Photobacterium profundum (strain SS9): tpm (Q6LRI5)
- Pongo pygmaeus (Bornean orangutan): TPMT (Q5RBJ3)
- Pseudomonas aeruginosa (strain ATCC 15692 / DSM 22644 / CIP 104116 / JCM 14847 / LMG 12228 / 1C / PRS 101 / PAO1): tpm (Q9I011)
- Pseudomonas aeruginosa (strain LESB58): tpm (B7VAP9)
- Pseudomonas aeruginosa (strain UCBPP-PA14): tpm (Q02NZ5)
- Pseudomonas entomophila (strain DSM 28517 / CCUG 61470 / CECT 7985 / L48): tpm (Q1ID19)
- Pseudomonas fluorescens (strain ATCC BAA-477 / NRRL B-23932 / Pf-5): tpm (Q4K8U2)
- Pseudomonas fluorescens (strain Pf0-1): tpm (Q3K932)
- Pseudomonas fluorescens (strain SBW25): tpm (C3K732)
- Pseudomonas paraeruginosa (strain DSM 24068 / PA7) (Pseudomonas aeruginosa (strain PA7)): tpm (A6V3Q8)
- Pseudomonas putida (strain ATCC 47054 / DSM 6125 / CFBP 8728 / NCIMB 11950 / KT2440): tpm (Q88LQ9)
- Pseudomonas putida (strain ATCC 700007 / DSM 6899 / JCM 31910 / BCRC 17059 / LMG 24140 / F1): tpm (A5W759)
- Pseudomonas putida (strain GB-1): tpm (B0KUP7)
- Pseudomonas putida (strain W619): tpm (B1J4W2)
- Pseudomonas syringae pv. pisi: tpm (O86262)
- Pseudomonas syringae pv. syringae (strain B728a): tpm (Q4ZQC3)
- Pseudomonas syringae pv. tomato (strain ATCC BAA-871 / DC3000): tpm (Q885Q4)
- Psychrobacter cryohalolentis (strain ATCC BAA-1226 / DSM 17306 / VKM B-2378 / K5): tpm (Q1Q8I2)
- Rattus norvegicus (Rat): Tpmt (Q9Z0T0)
- Shewanella amazonensis (strain ATCC BAA-1098 / SB2B): tpm (A1S2Z7)
- Shewanella baltica (strain OS155 / ATCC BAA-1091): tpm (A3D007)
- Shewanella baltica (strain OS185): tpm (A6WSW9)
- Shewanella baltica (strain OS195): tpm (A9L3X6)
- Shewanella baltica (strain OS223): tpm (B8ECC0)
- Shewanella denitrificans (strain OS217 / ATCC BAA-1090 / DSM 15013): tpm (Q12RU3)
- Shewanella frigidimarina (strain NCIMB 400): tpm (Q07XD8)
- Shewanella halifaxensis (strain HAW-EB4): tpm (B0TSS5)
- Shewanella loihica (strain ATCC BAA-1088 / PV-4): tpm (A3QI29)
- Shewanella oneidensis (strain ATCC 700550 / JCM 31522 / CIP 106686 / LMG 19005 / NCIMB 14063 / MR-1): tpm (Q8EJ86)
- Shewanella pealeana (strain ATCC 700345 / ANG-SQ1): tpm (A8H029)
- Shewanella piezotolerans (strain WP3 / JCM 13877): tpm (B8CUG6)
- Shewanella putrefaciens (strain CN-32 / ATCC BAA-453): tpm (A4YAM5)
- Shewanella sediminis (strain HAW-EB3): tpm (A8G0J1)
- Shewanella sp. (strain ANA-3): tpm (A0KSQ0)
- Shewanella sp. (strain MR-4): tpm (Q0HMQ6)
- Shewanella sp. (strain MR-7): tpm (Q0HR25)
- Shewanella sp. (strain W3-18-1): tpm (A1RFQ1)
- Shewanella woodyi (strain ATCC 51908 / MS32): tpm (B1KHT1)
- Stutzerimonas stutzeri (strain A1501) (Pseudomonas stutzeri): tpm (Q93JT2)
- Teredinibacter turnerae (strain ATCC 39867 / T7901): tpm (C5BIS1)
- Vibrio atlanticus (strain LGP32) (Vibrio splendidus (strain Mel32)): tpm (B7VPF3)
- Vibrio campbellii (strain ATCC BAA-1116): tpm (A7MVH9)
- Vibrio cholerae serotype O1 (strain ATCC 39315 / El Tor Inaba N16961): tpm (Q9KSN0)
- Vibrio cholerae serotype O1 (strain ATCC 39541 / Classical Ogawa 395 / O395): tpm (A5F1V4)
- Vibrio cholerae serotype O1 (strain M66-2): tpm (C3LLS2)
- Vibrio parahaemolyticus serotype O3:K6 (strain RIMD 2210633): tpm (Q87Q54)
- Vibrio vulnificus (strain CMCP6): tpm (Q8DA33)
- Vibrio vulnificus (strain YJ016): tpm (Q7MK46)
- Xanthobacter versatilis: tpm (A7IIX3)
- Xanthomonas campestris pv. campestris (strain 8004): tpm (Q4UST1)
- Xanthomonas campestris pv. campestris (strain ATCC 33913 / DSM 3586 / NCPPB 528 / LMG 568 / P 25): tpm (Q8PAT3)
- Xanthomonas citri pv. citri (strain 306): tpm (Q8PMI8)
- Xanthomonas euvesicatoria pv. vesicatoria (strain 85-10) (Xanthomonas campestris pv. vesicatoria): tpm (Q3BVI6)
- Yarrowia lipolytica (strain CLIB 122 / E 150) (Yeast) (Candida lipolytica): YALI0E05467g (Q6C6X6)
